Text mining of the figure suggests these Homo sapiens genes: TP53, MDM2, NFATC2, PPP3R2, PPP3CA, PPP3CB, PPP3CC, PPP3R1

Caption: Targeting the NFAT1-MDM2-P53 pathway for cancer therapy. Different classes of NFAT1-MDM2 dual inhibitors can affect different components of this pathway. Lineariifolianoid A (LinA) and Inulanolide A (InuA) inhibit cancer cells by dual inhibition of NFAT1 and MDM2. Japonicone A (JapA) suppresses cancer cells by binding directly to the p53-binding domain of MDM2 and promoting MDM2 auto-ubiquitination, and also through the inhibition of NFAT1-mediated MDM2 transcription and induction of NFAT1 degradation. MA242 induces MDM2 self-ubiquitination and represses NFAT1-mediated transcription of MDM2. The red minus and green symbol indicate inhibition or stimulation induced by NFAT-MDM2 inhibitors.
Paper: Two Birds with One Stone: NFAT1-MDM2 Dual Inhibitors for Cancer Therapy . Wei Wang, et al. Cells. 2020 May;9(5):1176. PMC7291050, Figure 1
Pathway figure: Targeting the NFAT1-MDM2-P53 pathway for cancer therapy
